Bacteriochlorophyll c
KEGG compound C18163

[Properties]
* Formula: C46H52MgN4O4(R1)(R2)

[Reactions]
* Bacteriochlorophyllide c + trans,trans-Farnesyl diphosphate <=> Bacteriochlorophyll c + Diphosphate (R09064, EC 2.5.1.-)

[Pathways]
* Porphyrin metabolism (map00860)
* Biosynthesis of secondary metabolites (map01110)

[Comment]
* Generic compound in reaction hierarchy
* R1 = ethyl or propyl or isobutyl or neopentyl
* R2 = methyl or ethyl

[Cross-references]
* PubChem: 96024379
